Caption: In the presence of ligands, guanylin and uroguanylin, the GUCY2C receptor converts GTP into cGMP maintaining healthy mitochondrial function, genomic stability, and epithelial barrier integrity. In the absence of ligands, GUCY2C silencing causes downstream metabolic dysfunction, genomic instability, and barrier dysfunction; Created with BioRender.com
Paper: GUCY2C as a biomarker to target precision therapies for patients with colorectal cancer. Amanda N. Lisby, et al. Expert Rev Precis Med Drug Dev. ;6(2):117-129. PMC8133521, F1
Pathway figure: GUCY2C downstream signaling pathway
